MNXR204443: reaction in the MetaNetX namespace

Reaction: Clopidogrel Acyl-Beta-D-Glucuronide (MNXM1560577) [side 1] + H(+) (MNXM1) [side 1] + ADP (MNXM40333) [side 1] + phosphate (MNXM9) [side 1] = Clopidogrel Acyl-Beta-D-Glucuronide (MNXM1560577) [side 2] + ATP (MNXM3) [side 1] + H2O (WATER) [side 1]
Mass and charge balanced. Transport between compartments.
Compounds:
- Clopidogrel Acyl-Beta-D-Glucuronide (MNXM1560577; vmhM:clobi_glc), C21H21ClNO8S, charge -1, SMILES O=C([O-])C1O[C@H](OC(=O)C(C2=CC=CC=C2Cl)N2CCC3=C(C=CS3)C2)[C@H](O)[C@H](O)[C@H]1O
- H(+) (MNXM1; mnx:PROTON), H, charge 1, SMILES [H+]
- ADP (MNXM40333; chebi:456216), C10H12N5O10P2, charge -3, SMILES NC1=NC=NC2=C1N=CN2[C@@H]1O[C@H](COP(=O)([O-])OP(=O)([O-])[O-])[C@@H](O)[C@H]1O
- phosphate (MNXM9; chebi:43474), HO4P, charge -2, SMILES [H]OP(=O)([O-])[O-]
- ATP (MNXM3; chebi:30616), C10H12N5O13P3, charge -4, SMILES NC1=NC=NC2=C1N=CN2[C@@H]1O[C@H](COP(=O)([O-])OP(=O)([O-])OP(=O)([O-])[O-])[C@@H](O)[C@H]1O
- H2O (WATER; mnx:WATER), H2O, charge 0, SMILES [H]O[H]

The same reaction in each source database:
- VMH CLOBI_GLCabc: Water [cytosol] + ATP [cytosol] + Clopidogrel Acyl-Beta-D-Glucuronide [extracellular] => h [cytosol] + ADP [cytosol] + hydrogenphosphate [cytosol] + Clopidogrel Acyl-Beta-D-Glucuronide [cytosol]
